MED19 (mediator complex subunit 19)
Signalling relations curated in SPIKE. Organism: Homo sapiens.

- Interacts with: RNPS1 (Y2H) [PMID 17145710]; DNALI1 (Y2H) [PMID 17145710]; ACIN1 (Y2H) [PMID 17145710]; CDK19 (Y2H) [PMID 17145710]; NOP56 (Y2H) [PMID 17145710]; DDX52 (Y2H) [PMID 17145710]; ANAPC5 (Y2H) [PMID 17145710]; DHRS7B (Y2H) [PMID 16169070, 17145710]; NOC4L (Y2H) [PMID 17145710]; AFF4 (Y2H) [PMID 17145710]; HDAC6 (Y2H) [PMID 17145710]; MED12 (Y2H) [PMID 17145710]; ZBTB9 (Y2H) [PMID 17145710]; ALK (Y2H) [PMID 17145710]; UBTF (Y2H) [PMID 17145710]; DDX3X (Y2H) [PMID 17145710]; ZNF281 (Y2H) [PMID 17145710]; TARDBP (Y2H) [PMID 17145710]; DDX20 (Y2H) [PMID 17145710]; TMPO (Y2H) [PMID 17145710]; HCFC1 (Y2H) [PMID 17145710]; MED14 (Y2H) [PMID 17145710]; MED20 (Y2H) [PMID 17145710]; AHCTF1 (Y2H) [PMID 17145710]; MED16 (Y2H) [PMID 17145710]
- Interacts with: MED30 (Y2H) [PMID 17145710]; BAG2 (Y2H) [PMID 17145710]; MED22 (Y2H) [PMID 17145710]; MED25 (Y2H) [PMID 17145710]; CDK8 (Y2H) [PMID 17145710]; DCK (IP) [PMID 16169070]; DDX39B (Y2H) [PMID 17145710]; MED11 (Y2H) [PMID 17145710]; MED17 (Y2H) [PMID 17145710]; NFKBIA (IP) [PMID 16169070]; CCNC (Y2H) [PMID 17145710]; LMNA (Y2H) [PMID 17145710]; ANAPC2 (Y2H) [PMID 17145710]; PRP4K (Y2H) [PMID 17145710]; HSPA9 (Y2H) [PMID 17145710]; MED18 (Y2H) [PMID 17145710]; EIF4A1 (Y2H) [PMID 17145710]; UBR5 (Y2H) [PMID 17145710]; DDX21 (Y2H) [PMID 17145710]; CHD9 (Y2H) [PMID 17145710]; MED9 (Y2H) [PMID 17145710]; RBM39 (Y2H) [PMID 17145710]; SMC4 (Y2H) [PMID 17145710]; RADIL (Y2H) [PMID 16169070]; CCR5 (Y2H) [PMID 17145710]
- Interacts with: MED1 (Y2H) [PMID 17145710]; MED29 (Y2H) [PMID 17145710]; SRSF3 (Y2H) [PMID 17145710]; NOLC1 (Y2H) [PMID 17145710]; MED21 (Y2H) [PMID 17145710]; HSPD1 (Y2H) [PMID 17145710]; PPIG (Y2H) [PMID 17145710]; SNRPD1 (Y2H) [PMID 17145710]; SMN1 (Y2H) [PMID 17145710]; MED7 (Y2H) [PMID 17145710]; MED27 (Y2H) [PMID 17145710]; MED23 (Y2H) [PMID 17145710]; MED26 (Y2H) [PMID 17145710]; MED13 (Y2H) [PMID 17145710]; DNM2 (Y2H) [PMID 17145710]; ELL2 (Y2H) [PMID 17145710]; POLR2I (Y2H) [PMID 17145710]; POLR2J (Y2H) [PMID 17145710]; POLR2L (Y2H) [PMID 17145710]; POLR2H (Y2H) [PMID 17145710]; POLR2G (Y2H) [PMID 17145710]; POLR2F (Y2H) [PMID 17145710]; POLR2D (Y2H) [PMID 17145710]; POLR2E (Y2H) [PMID 17145710]; POLR2B (Y2H) [PMID 17145710]
- Interacts with: POLR2C (Y2H) [PMID 17145710]; POLR2A (Y2H) [PMID 17145710]; PTBP1 (Y2H) [PMID 17145710]; MED31 (Y2H) [PMID 17145710]; FBL (Y2H) [PMID 17145710]; RUVBL1 (Y2H) [PMID 17145710]; MED15 (Y2H) [PMID 17145710]; DDX50 (Y2H) [PMID 17145710]; PPFIA1 (IP) [PMID 16713569]; RANGAP1 (Y2H) [PMID 17145710]; KPNA2 (Y2H) [PMID 17145710]; MED8 (Y2H) [PMID 17145710]; MED4 (Y2H) [PMID 17145710]; CDC23 (Y2H) [PMID 17145710]; MED24 (Y2H) [PMID 17145710]; MED13L (Y2H) [PMID 17145710]; MED10 (Y2H) [PMID 17145710]; MED6 (Y2H) [PMID 17145710]; DNAJA1 (Y2H) [PMID 17145710]; ANAPC1 (Y2H) [PMID 17145710]; IPO4 (Y2H) [PMID 17145710]